Organism: Homo sapiens
Source: CORUM
Cell line: in vitro
Purification: two hybrid; pull down
Reference: PMID 9334186

Subunits (2):
- ETS1 (ETS proto-oncogene 1, transcription factor): Protein C-ets-1
- ETS2 (ETS proto-oncogene 2, transcription factor): Protein C-ets-2

Complex: ETS1-ETS2 complex
The authors found that different domains of ETS2 make contacts with the Fos/Jun complex and with other members of the Ets family to form stable heterotrimeric ETS2/Fos/Jun and heterodimeric ETS2/ERG and ETS2/ETS1 complexes.
Functions: DNA binding; nucleus; regulation of DNA-templated transcription; regulation of RNA biosynthetic process
